Relations of Homo sapiens AKR1C1 in HumanCyc, through Pathway Commons
The pairs below are inferred automatically from reactions and complexes. Any citations are for those, not for the pair itself.

AKR1C1 catalyses a step that follows the step catalysed by CYP17A1 [PMID 17386955]; HSD3B1 [PMID 8486699, 16023337]; HSD3B2.
AKR1C1 catalyses a step that precedes the step catalysed by TYR.
AKR1C1 controls consumption of (1R,2R)-cyclohexa-3,5-diene-1,2-diol; 17alpha-hydroxyprogesterone; indan-1-one.
AKR1C1 controls production of (20S)-17,20-dihydroxypregn-4-en-3-one; catechol; indan-1-ol.